Organism: Homo sapiens

Complexes listed under this subunit:
- Keratin-5 - Keratin-14 dimer complex: KRT14 x2, [this subunit] x2 [ComplexPortal, PDB; PMID 31995743, 14755292, 26181054, 22705788; PDB:6jfv, PDB:3tnu]

Subunit: KRT5